# Piritramide Drug Metabolism Action Pathway (PW146535)

Organism: Homo sapiens
Category: Drug Action

## Compounds and other labels in the diagram
Piritramide